Interactions among sucrose synthase (SuSy), abscisic acid (ABA), reactive oxygen species (ROS), nitric oxide (NO), and other signaling molecules in heat stress tolerance
Sucrose synthase dynamics and its potential role in heat stress tolerance in cereals. Priyanka Parihar, et al. Front Plant Sci. 2025;16(NA). PMC12479490, F5

Schematic illustration of interactions among sucrose synthase (SuSy), abscisic acid (ABA), reactive oxygen species (ROS), nitric oxide (NO), and other signaling molecules in heat stress tolerance. Blue arrows indicate stomatal signaling; green arrows represent phytohormonal regulation of SuSy expression; red blunt-ended arrows denote inhibition; bold red arrows show increases/decreases; and black arrows represent activation or metabolic progression. HS triggers multiple physiological changes that are regulated by phytohormones (e.g., ABA, auxin) and signaling molecules (e.g., NO). Hexokinase (HXK) not only suppresses RUBISCO activity, leading to reduced photosynthesis, but also activates the ABA signaling pathway. The enhanced activity of these signaling components initiates cascades that induce stress-responsive gene expression and heat shock protein (HSP) synthesis. These responses are also associated with increased SuSy activity, highlighting its potential role in conferring HS tolerance. For a detailed description, see Section 4.5. INV, invertase; bZIP11, basic leucine zipper; SnRK1, sucrose non-fermenting 1-related protein kinase 1; PP2C, protein phosphatase 2C; T6P, triose-6-phosphate; PS I, photosystem I; PS II, photosystem II; RUBISCO, ribulose-1,5-bisphosphate carboxylase/oxygenase; PEP, phosphoenolpyruvate; TCA, tricarboxylic acid cycle; ATP, adenosine triphosphate; PCD, programmed cell death; H2O2, hydrogen peroxide; CaM, calmodulin; CDPK, calcium-dependent protein kinases; MAPK, mitogen-activated protein kinases; RBOH, respiratory burst oxidase homolog; Ca²+, calcium; HSP, heat shock protein; WRKY, transcription factor; ARF, Auxin responsive factors
